RASSF1: innate immunity interactions
Curated in InnateDB. Organism: Homo sapiens.

- Phosphorylation of RASSF1 by ATM (phosphorylation reaction; ATM as enzyme, RASSF1 as enzyme target). in-gel kinase assay, PMID 10608806
- RASSF1 interacts with CTCF (physical association; RASSF1 dna). electrophoretic mobility supershift assay, epithelial cell of lung, lung adenocarcinoma cell line, PMID 20877461
- RASSF1 interacts with E2F1 (physical association; RASSF1 dna). chromatin immunoprecipitation assay, fibroblast, embryonic fibroblast cell line, PMID 20877461